Organism: Pseudomonas syringae pv. tomato (strain ATCC BAA-871 / DC3000)

Sub-pathway: (S)-malate from isocitrate
Step 2 of 2: Malate synthase G 1, gene glcB1 (PSPTO_0480), UniProt Q88AB2, EC 2.3.3.9
  glyoxylate + acetyl-CoA + H2O = (S)-malate + CoA + H(+) [RHEA:18181]
  Cofactors: Mg(2+)
  Location: Cytoplasm
  Function: Involved in the glycolate utilization. Catalyzes the condensation and subsequent hydrolysis of acetyl-coenzyme A (acetyl-CoA) and glyoxylate to form malate and CoA.
  Evidence for the pathway: by sequence model
Step 2 of 2: Malate synthase G 2, gene glcB2 (PSPTO_3559), UniProt Q87Z72, EC 2.3.3.9
  glyoxylate + acetyl-CoA + H2O = (S)-malate + CoA + H(+) [RHEA:18181]
  Cofactors: Mg(2+)
  Location: Cytoplasm
  Evidence for the pathway: by sequence model

Pathway: glyoxylate cycle (carbohydrate metabolism) in Pseudomonas syringae pv. tomato (strain ATCC BAA-871 / DC3000).
